Reaction catalysed:
- (S)-2,3-epoxysqualene = glutinol
Rhea reactions: (S)-2,3-epoxysqualene = glutinol (RHEA:31859)

Swiss-Prot proteins (1 in 1 organisms):
- Kalanchoe daigremontiana (Devil's backbone) (Bryophyllum daigremontianum): E2IUA7

This is EC 5.4.99.49, glutinol synthase.
Class: Isomerases (EC 5.-.-.-) > Intramolecular transferases (EC 5.4.-.-) > Transferring other groups (EC 5.4.99.-)
Comments:
- The enzyme from Kalanchoe daigremontiana also gives traces of other triterpenoids.
